Pathway figure: The Hippo signaling pathway in osteoclasts
Paper: The Hippo pathway in bone and cartilage: implications for development and disease. Chenwei Shao, et al. PeerJ. 2025;13(NA). PMC12024444, F3
Automatic matches of the figure's words to Homo sapiens gene names (unchecked): TRAF6, MITF, RASSF2, MST1, SAV1, AJUBA, LATS2, LATS1, NFATC1, RUNX2

Caption: The Hippo signaling pathway as a key regulatory axis influencing osteoclast differentiation and activity. YAP/TAZ interact with NFATc1. This synergy amplifies NFATc1-mediated gene expression, enhancing osteoclast differentiation. The RANKL-TRAF6 axis (via MAPKs/NF-κB) may modulate Hippo activity, suggesting bidirectional regulation. Nuclear YAP/TAZ promote expression of genes like CTGF, which facilitates cytoskeletal organization and bone-resorbing capacity in mature osteoclasts
